RHEA:49760: EDTA + FMNH2 + O2 = ethylenediaminetriacetate + FMN + glyoxylate + H2O + 2 H(+)

Left side:
- EDTA [EDTA(2−)]: CHEBI:64755; formula C10H14N2O8, charge -2; SMILES O=C([O-])C[NH+](CC[NH+](CC(=O)[O-])CC(=O)[O-])CC(=O)[O-]
- FMNH2 [FMNH2(2−)]: CHEBI:57618; formula C17H21N4O9P, charge -2; SMILES Cc1cc2c(cc1C)N(C[C@H](O)[C@H](O)[C@H](O)COP(=O)([O-])[O-])c1[nH]c(=O)[nH]c(=O)c1N2
- O2 [dioxygen]: CHEBI:15379; formula O2, charge 0; SMILES O=O
Right side:
- ethylenediaminetriacetate [ethylenediaminetriacetate(2−)]: CHEBI:131921; formula C8H12N2O6, charge -2; SMILES O=C([O-])CNCC[NH+](CC(=O)[O-])CC(=O)[O-]
- FMN [FMN(3−)]: CHEBI:58210; formula C17H18N4O9P, charge -3; SMILES Cc1cc2nc3c(=O)[n-]c(=O)nc-3n(C[C@H](O)[C@H](O)[C@H](O)COP(=O)([O-])[O-])c2cc1C
- glyoxylate: CHEBI:36655; formula C2HO3, charge -1; SMILES O=CC(=O)[O-]
- H2O [water]: CHEBI:15377; formula H2O, charge 0; SMILES O
- 2 x H(+) [hydron]: CHEBI:15378; formula H, charge 1; SMILES [H+]
Reaction SMILES (left to right): O=C([O-])C[NH+](CC[NH+](CC(=O)[O-])CC(=O)[O-])CC(=O)[O-].CC1=C(C)C=C2C(=C1)NC1=C(NC(=O)NC1=O)N2C[C@H](O)[C@H](O)[C@H](O)COP(=O)([O-])[O-].O=O>>O=C([O-])CNCC[NH+](CC(=O)[O-])CC(=O)[O-].CC1=C(C)C=C2C(=C1)/N=C1/C(=O)[N-]C(=O)N=C1N2C[C@H](O)[C@H](O)[C@H](O)COP(=O)([O-])[O-].[H]C(=O)C(=O)[O-].[H]O[H].[H+].[H+]
Status: approved, chemically balanced.
Cross-references: MetaCyc RXN-17507; KEGG R11454
Comment: RHEA:49760 part of RHEA:40987

Literature: PMID:11157232, PMID:9683478, PMID:9371437
